Pathway figure: Nitrogen and sulfur metabolic pathways identified in the six Microcystis-epibiont communities
Paper: A Large-Scale Comparative Metagenomic Study Reveals the Functional Interactions in Six Bloom-Forming Microcystis-Epibiont Communities. Qi Li, et al. Front Microbiol. 2018;9:746. PMC5919953, F4

Caption: Nitrogen and sulfur metabolic pathways identified in the six Microcystis-epibiont communities. (A) Nitrogen metabolism; (B) Sulfur metabolism. Diagrams are based on KEGG pathway maps. Available enzyme classification numbers for each step are included in boxes. Each column represents a different community. DA, TA, DF, TF, DW, and TW are the abbreviations for the six Microcystis-epibiont communities. Box colors indicate bacteria from different classes: dark green, Cyanobacteria (Microcystis); pink, Alphaproteobacteria; gold, Betaproteobacteria; light green, Gammaproteobacteria; and blue, other phyla such as Bacteroidetes or Gemmatimonadetes. Gray indicates absence of the corresponding enzyme from the community.
